Reaction: 1,2-Diacyl-sn-glycerol(16:1(9Z)/20:5(5Z,8Z,11Z,14Z,17Z)) (MNXM1091529) + Phosphatidylethanolamine(22:6(4Z,7Z,10Z,13Z,16Z,19Z)/18:3(6Z,9Z,12Z)) (MNXM1093918) = 1-22:6(4Z,7Z,10Z,13Z,16Z,19Z)-2-lysophosphatidylethanolamine (MNXM1091658) + Triacylglycerol (16:1(9Z)/20:5(5Z,8Z,11Z,14Z,17Z)/18:3(6Z,9Z,12Z)) (MNXM1094208)
Not balanced or not checked.
Compounds:
- 1,2-Diacyl-sn-glycerol(16:1(9Z)/20:5(5Z,8Z,11Z,14Z,17Z)) (MNXM1091529; biggM:12dgr1619Z205n3)
- Phosphatidylethanolamine(22:6(4Z,7Z,10Z,13Z,16Z,19Z)/18:3(6Z,9Z,12Z)) (MNXM1093918; biggM:pe226n3183n6)
- 1-22:6(4Z,7Z,10Z,13Z,16Z,19Z)-2-lysophosphatidylethanolamine (MNXM1091658; biggM:1agpe226)
- Triacylglycerol (16:1(9Z)/20:5(5Z,8Z,11Z,14Z,17Z)/18:3(6Z,9Z,12Z)) (MNXM1094208; biggM:tag1619Z205n3183n6)

The same reaction in each source database:
- BiGG: 1-22:6(4Z,7Z,10Z,13Z,16Z,19Z)-2-lysophosphatidylethanolamine + Triacylglycerol (16:1(9Z)/20:5(5Z,8Z,11Z,14Z,17Z)/18:3(6Z,9Z,12Z)) = 1,2-Diacyl-sn-glycerol(16:1(9Z)/20:5(5Z,8Z,11Z,14Z,17Z)) + Phosphatidylethanolamine(22:6(4Z,7Z,10Z,13Z,16Z,19Z)/18:3(6Z,9Z,12Z))

Names: Phospholipid: diacylglycerol acyltransferase (16:1(9Z)/20:5(5Z,8Z,11Z,14Z,17Z)/18:3(6Z,9Z,12Z))

Source identifiers: BiGG PLDAGAT_HDE_EPA_GLNA_PE_16_c
MetaNetX MNXR161290
